Converging mechanisms in ALS and FTD: Disrupted RNA and protein homeostasis
Converging mechanisms in ALS and FTD: Disrupted RNA and protein homeostasis. Shuo-Chien Ling, et al. Neuron. ;79(3):416-438. PMC4411085, F5

A) Schematic representation of major cellular degradation pathways. Many ALS/FTD-linked proteins are involved in protein clearance pathway, including B) ubiquilin-2 (UBQLN2) and p62/SQSTM1 (which bind to polyubiquitinated proteins and transport them to proteasome for degradation) and C) p62/SQSTM1 and optineurin (OPTN) (which serve as adaptor proteins to bind simultaneously the substrates that are targeted for autophagy and LC3, a component of autophagosomes). D) Fig4 is a lipid phosphatase that converts PI(3,5)P into PI3P. Autophagy is impaired in the neurons and astrocytes missing Fig4, with the disturbance of PIPs expected to disrupt formation or recycling of autolysosomes. E) ALS/FTD-linked mutations in CHMP2B, a core component of endosomal sorting complexes (ESCRT) required for transport, disrupt the normal endosome-lysosome-autophagy morphology and function. ESCRT complexes bind to ubiquitinated cargos and initiate clustering of ubiquitinated cargos and membrane invagination. The internalized cargos, which are cell membrane proteins, are transported into autophagosomes for degradation. F) VCP interacts with a large number of cofactor proteins that act as ubiquitin adaptors, allowing VCP to interact with a large number of ubiquitinated proteins to enable degradation or recycling, including extraction of misfolded proteins from the ER and subsequently targeting them for degradation. G) VAPB is involved in the unfolded protein response (UPR) by modulating activities of different arms of the UPR.

Candidate Homo sapiens genes, from OCR of the figure and alias matching: UBQLN2, VAPB, ATF6, VCP, CHMP2B, FIG4
